RNF20: pathway-derived functional interactions
Reactome functional interaction network. Organism: Homo sapiens.

- RNF20 is functionally linked, without direction, to [same complex, shared input] CDC73, CTR9, H2BC1, H2BC11, H2BC12, H2BC13, H2BC14, H2BC15, H2BC17, H2BC3, H2BC4, H2BC5, H2BC9, LEO1, PAF1, RPS27A, RTF1, SKIC8, UBA52, UBB, UBC, UBE2A, UBE2B, WAC.
- RNF20 is functionally linked, without direction, to [same complex] RNF40.